A biochemical reaction

Equation
(R)-3-(4-Hydroxyphenyl)lactate + NADP+ <=> 3-(4-Hydroxyphenyl)pyruvate + NADPH + H+

Compounds
* NADPH (C00005, C21H30N7O17P3)
* NADP+ (C00006, C21H29N7O17P3)
* H+ (C00080, H)
* 3-(4-Hydroxyphenyl)pyruvate (C01179, C9H8O4)
* (R)-3-(4-Hydroxyphenyl)lactate (C03964, C9H10O4)

Substrate-product pairs
* NADPH / NADP+ (RC00001)
* 3-(4-Hydroxyphenyl)pyruvate / (R)-3-(4-Hydroxyphenyl)lactate (RC00031)

Pathways
* Ubiquinone and other terpenoid-quinone biosynthesis (map00130)
* Tyrosine metabolism (map00350)
* Metabolic pathways (map01100)
* Biosynthesis of secondary metabolites (map01110)

Name of this reaction: (R)-3-(4-hydroxyphenyl)lactate:NADP+ 2-oxidoreductase
KEGG reaction R03339

Enzymes
* hydroxyphenylpyruvate reductase (EC 1.1.1.237)

Orthologs
* hydroxycarboxylate dehydrogenase B (hcxB, K13574): E. coli hcxB
* hydroxyphenylpyruvate reductase (HPPR, K18606)

Comment
* NAD+ (see R03337)

Cross-references
* RHEA: 10779
